Organism: Homo sapiens
Source: HPA subcellular, main location

Members (11):
ACTL9, C7orf33, CACNA1S, IQCN, IZUMO3, SPATA31A1, SPATA31A3, SPATA31A5, SPATA31A6, SPATA31A7, SPESP1

Category: Acrosome;Equatorial segment